Organism: Halobacterium salinarum (strain ATCC 29341 / DSM 671 / R1)

Sub-pathway: GMP from XMP (L-Gln route)
Step 1 of 1: GMP synthase [glutamine-hydrolyzing] subunit B, gene guaAB (OE_3571R), UniProt B0R6G1, EC 6.3.5.2
  XMP + L-glutamine + ATP + H2O = GMP + L-glutamate + AMP + diphosphate + 2 H(+) [RHEA:11680]
  Evidence for the pathway: by sequence model

Pathway: GMP biosynthesis (purine metabolism) in Halobacterium salinarum (strain ATCC 29341 / DSM 671 / R1).
